# GGT2
Organism: Homo sapiens

Receptors in cell-cell communication lists:
- CD81 (CD81 antigen): listed by Cellinker (via LIANA)